Positive regulation of insulin secretion 10 (Mouse)
GO-CAM causal activity model. Organism: Mus musculus.

Activities in causal order:
1. endopeptidase activity, enabled by F2 [PMID 26742564]
   part of: G protein-coupled receptor signaling pathway [PMID 26742564]
   directly positively regulates (+) step 2 (F2rl2 receptor ligand activity) [PMID 26742564]

2. receptor ligand activity, enabled by F2rl2 [PMID 26742564]
   part of: G protein-coupled receptor signaling pathway [PMID 26742564]
   directly positively regulates (+) step 3 (F2rl2 proteinase-activated receptor activity) [PMID 26742564]

3. proteinase-activated receptor activity, enabled by F2rl2 [PMID 26742564]
   occurs in: plasma membrane
   part of: G protein-coupled receptor signaling pathway [PMID 26742564]
   directly positively regulates (+) step 4 (G protein activity)

4. G protein activity
   occurs in: plasma membrane
   part of: G protein-coupled receptor signaling pathway [PMID 26742564]
   directly positively regulates (+) step 5 (phosphatidylinositol-4,5-bisphosphate phospholipase C activity)

5. phosphatidylinositol-4,5-bisphosphate phospholipase C activity
   occurs in: plasma membrane
   part of: G protein-coupled receptor signaling pathway [PMID 26742564]
   directly positively regulates (+) step 7 (diacylglycerol-dependent serine/threonine kinase activity); step 6 (inositol 1,4,5-trisphosphate-gated calcium channel activity) [PMID 26742564]

6. inositol 1,4,5-trisphosphate-gated calcium channel activity
   part of: G protein-coupled receptor signaling pathway [PMID 26742564]

7. diacylglycerol-dependent serine/threonine kinase activity
   occurs in: plasma membrane
   part of: G protein-coupled receptor signaling pathway [PMID 26742564]

8. G protein-coupled receptor signaling pathway
   occurs in: type B pancreatic cell [PMID 26742564]
   positively regulates (+) step 9 (insulin secretion) [PMID 26742564]

9. insulin secretion
   occurs in: type B pancreatic cell [PMID 26742564]

Gene products: F2, F2rl2